Organism: Saccharomyces cerevisiae S288C
Source: Saccharomyces Genome Database

Activated targets (1):
- USV1 (YPL230W), Usv1p: Northern assay

Repressed targets (1):
- NYV1 (YLR093C), Nyv1p: reverse transcription polymerase chain reaction; chromatin immunoprecipitation-PCR; electrophoretic mobility shift assay

Regulator: NRG1
Regulator gene: YDR043C, transcriptional regulator NRG1
